G protein-coupled receptor kinase 7 (gene GRK7, UniProt Q8WTQ7, HMDBP09511, locus 3q24); also called G protein-coupled receptor kinase GRK7

Organism: Homo sapiens
Type: enzyme
EC: 2.7.11.14
Location: Lipid-anchor; Membrane
General function: Involved in protein serine/threonine kinase activity
Specific function: Phosphorylates cone opsins thereby initiating their deactivation
Domains: Pkinase (PF00069), RGS (PF00615)

Associated metabolites
Adenosine triphosphate; Zinc; ADP

Gene Ontology
Function: catalytic activity; g-protein coupled receptor kinase activity; protein serine/threonine kinase activity; protein kinase activity; signal transducer activity; molecular transducer activity; atp binding; adenyl nucleotide binding; binding; transferase activity; transferase activity, transferring phosphorus-containing groups; kinase activity; nucleoside binding; purine nucleoside binding; adenyl ribonucleotide binding
Process: cellular metabolic process; regulation of biological process; regulation of cellular process; signal transduction; phosphorus metabolic process; phosphate metabolic process; biological regulation; phosphorylation; protein amino acid phosphorylation; metabolic process

References
PMID 17344846, PMID 11754336, PMID 11717351